2-Amino-3-oxo-4-phosphonooxybutyrate <=> 3-Amino-2-oxopropyl phosphate + CO2
KEGG reaction R07406

[Equation]
2-Amino-3-oxo-4-phosphonooxybutyrate <=> 3-Amino-2-oxopropyl phosphate + CO2

[Compounds]
* CO2 (C00011, CO2)
* 2-Amino-3-oxo-4-phosphonooxybutyrate (C07335, C4H8NO7P)
* 3-Amino-2-oxopropyl phosphate (C11638, C3H8NO5P)

[Substrate-product pairs]
* 2-Amino-3-oxo-4-phosphonooxybutyrate / 3-Amino-2-oxopropyl phosphate (RC00675)

[Pathways]
* Vitamin B6 metabolism (map00750)
* Metabolic pathways (map01100)
* Biosynthesis of cofactors (map01240)

[Modules]
* Pyridoxal phosphate biosynthesis, erythrose-4P => pyridoxal-P (M00124)

[Enzymes]
* 4-hydroxythreonine-4-phosphate dehydrogenase (EC 1.1.1.262)

[Orthologs]
* 4-hydroxythreonine-4-phosphate dehydrogenase (pdxA, K00097): E. coli pdxA

[Comment]
* spontaneous
* second step of two-step reaction (see R05837, R05681+R07406)
